Salb-GEM: Redox Metabolism
Organism: Streptomyces albus J1074
4 reactions and 3 genes.
The model file names no subsystems; reactions are grouped by the subsystem or pathway that their identifiers have in BiGG, VMH, KEGG or MetaCyc, so a group may be only a fragment of its pathway.

- ATP + L-Cysteine + 1-O-(2-Amino-2-deoxy-alpha-D-glucopyranosyl)-1D-myo-inositol => AMP + 1-O-[2-(L-Cysteinamido)-2-deoxy-alpha-D-glucopyranosyl]-1D-myo-inositol + 2 H+ + Diphosphate in the cytoplasm. cys-1L-myo-inositol 2-deoxy-D-glucopyranoside synthase (EC 6.3.1.13), encoded by XNR_5164. Included by getModelFromHomology
- H+ + Mycothione + NADPH => 2 mycothiol (reduced) + NADP+ in the cytoplasm. mycothiol reductase (nadp dependent), no gene assigned. Included for functional fructose metabolism
- Hydrogen peroxide + Methanol => Formaldehyde + 2 H2O in the cytoplasm. Peroxidase (multiple substrates) (EC 1.11.1.21), no gene assigned. Included for functional fructose metabolism
- Formaldehyde + H2O + NAD+ => Formate + 2 H+ + NADH in the cytoplasm. aldehyde dehydrogenase (formaldehyde, NAD) (EC 1.2.1.46), encoded by XNR_0917 or XNR_2418. Included by getModelFromHomology